# glioma

Organism: Homo sapiens
Source: PhosphoSitePlus disease-associated sites

Proteins with increased modification (2):
- ACSS2 (acyl-CoA synthetase short chain family member 2): S659-p increased; PMID 28552616
- SRC (SRC proto-oncogene, non-receptor tyrosine kinase): Y419-p increased; PMID 24358106
